Homatropine
KEGG drug group DG01142

Class:
* Neuropsychiatric agent
* DG01491  Muscarinic cholinergic receptor antagonist

Members:
* C07814  Homatropine
* D01004  Homatropine hydrobromide (JP19/USP)
* D02070  Homatropine methylbromide (USP)

Comment:
* ATC code: S01FA05
